Organism: Mycobacterium bovis (strain BCG / Tokyo 172 / ATCC 35737 / TMC 1019)

Member: o-succinylbenzoate synthase, gene menC (JTY_0568), UniProt C1AKN3, EC 4.2.1.113
  (1R,6R)-6-hydroxy-2-succinyl-cyclohexa-2,4-diene-1-carboxylate = 2-succinylbenzoate + H2O [RHEA:10196]
  Cofactors: a divalent metal cation
  Evidence for the pathway: by sequence model
Member: 2-succinyl-5-enolpyruvyl-6-hydroxy-3-cyclohexene-1-carboxylate synthase, gene menD (JTY_0570), UniProt C1AKN5, EC 2.2.1.9
  isochorismate + 2-oxoglutarate + H(+) = 5-enolpyruvoyl-6-hydroxy-2-succinyl-cyclohex-3-ene-1-carboxylate + CO2 [RHEA:25593]
  Cofactors: Mg(2+), Mn(2+), thiamine diphosphate
  Function: Catalyzes the thiamine diphosphate-dependent decarboxylation of 2-oxoglutarate and the subsequent addition of the resulting succinic semialdehyde-thiamine pyrophosphate anion to isochorismate to yield 2-succinyl-5-enolpyruvyl-6-hydroxy-3-cyclohexene-1-carboxylate (SEPHCHC).
  Evidence for the pathway: by sequence model

Sub-pathway: menaquinol from 1,4-dihydroxy-2-naphthoate
Step 2 of 2: Demethylmenaquinone methyltransferase, gene menG (JTY_0573), UniProt C1AKN8, EC 2.1.1.163
  a 2-demethylmenaquinol + S-adenosyl-L-methionine = a menaquinol + S-adenosyl-L-homocysteine + H(+) [RHEA:42640]
  Function: Methyltransferase required for the conversion of demethylmenaquinol (DMKH2) to menaquinol (MKH2).
  Evidence for the pathway: by sequence model

Pathway: menaquinone biosynthesis (quinol/quinone metabolism) in Mycobacterium bovis (strain BCG / Tokyo 172 / ATCC 35737 / TMC 1019).
